5-methoxybenzimidazolyl adenosylcobamide biosynthesis from adenosylcobinamide-GDP

Organisms with evidence: Neomoorella thermoacetica
Source: MetaCyc

Identifier: PWY-7967
Pathway class: Adenosylcobamide Biosynthesis
Linked pathways: adenosylcobinamide-GDP -> adenosylcobinamide-GDP salvage from cobinamide I
Expected taxonomic range: Bacteria
Key reactions: 5-hydroxy-benzimidazole O-methyltransferase

Reaction steps:
1. β-nicotinate D-ribonucleotide + 5-methoxybenzimidazole => 5-methoxybenzimidazole ribotide phosphate + nicotinate + H+ (EC 2.4.2.21; RXN-19300)
   enzyme: nicotinate-nucleotide--5-methoxybenzimidazole phosphoribosyltransferase [Moorella thermoacetica], encoded by cobT (A0A0K1TPX5)
2. adenosylcobinamide-GDP + 5-methoxybenzimidazole ribotide phosphate => Coα-[α-(5-methoxybenzimidazolyl)]-Coβ-adenosylcobamide 5'-phosphate + GMP + H+ (EC 2.7.8.26; RXN-19304)
   enzyme: adenosylcobinamide-GDP 5-methoxybenzimidazole ribotide phosphate transferase [Moorella thermoacetica], encoded by cobS (Q2RJH3)
3. Coα-[α-(5-methoxybenzimidazolyl)]-Coβ-adenosylcobamide 5'-phosphate + H2O => Coα-[α-(5-methoxybenzimidazolyl)]-Coβ-adenosylcobamide + phosphate (EC 3.1.3.73; RXN-19323)
   no enzyme is linked to this step in the database

Genes (2): cobT, cobS
